MRPL28: innate immunity interactions
Curated in InnateDB. Organism: Homo sapiens.

APP physically associates with MRPL28 (physical association). protein array, PMID 21832049